Ligand: atosiban
Type: peptide, approved drug

Targets:
1. OT receptor [Oxtr] (antagonist; pKi 7.1; rat; PMID 12660315)
2. OT receptor [OXTR] (antagonist; pKi 6.0-7.6; human; PMID 10519430, 12660315, 14722330, 15880385, 7475979)
3. V1A receptor [AVPR1A] (antagonist; pKi 8.3-8.5; human; PMID 10519430, 12660315, 14722330, 15880385)
4. V1B receptor [AVPR1B] (antagonist; pKi 6.2-6.6; human; PMID 12660315, 14722330)
5. V2 receptor [AVPR2] (antagonist; pKi 5.5-6.0; human; PMID 12660315, 14722330)